Reaction: Ansamitocinoside P-3 (MNXM10716) + carbamoyl phosphate (MNXM138) = 4''-O-Carbamoyl ansamitocinoside P-3 (MNXM14668) + phosphate (MNXM9)
Mass and charge balanced.
Compounds:
- Ansamitocinoside P-3 (MNXM10716; keggC:C20139), C37H51ClN2O14, charge 0, SMILES COC1=CC2=CC(=C1Cl)N([C@@H]1O[C@H](CO)[C@@H](O)[C@H](O)[C@H]1O)C(=O)C[C@H](OC(=O)C(C)C)[C@]1(C)O[C@H]1[C@H](C)[C@@H]1C[C@@](O)(NC(=O)O1)[C@H](OC)/C=C/C=C(\C)C2
- carbamoyl phosphate (MNXM138; chebi:58228), CH2NO5P, charge -2, SMILES [H]N([H])C(=O)OP(=O)([O-])[O-]
- 4''-O-Carbamoyl ansamitocinoside P-3 (MNXM14668; chebi:144408), C38H52ClN3O15, charge 0, SMILES COC1=C(Cl)C2=CC(=C1)C/C(C)=C/C=C/[C@@H](OC)[C@@]1(O)C[C@H](OC(=O)N1)[C@@H](C)[C@@H]1O[C@@]1(C)[C@@H](OC(=O)C(C)C)CC(=O)N2[C@@H]1O[C@H](CO)[C@@H](OC(N)=O)[C@H](O)[C@H]1O
- phosphate (MNXM9; chebi:43474), HO4P, charge -2, SMILES [H]OP(=O)([O-])[O-]

The same reaction in each source database:
- KEGG: Ansamitocinoside P-3 + Carbamoyl phosphate <=> 4''-O-Carbamoyl ansamitocinoside P-3 + Orthophosphate
- ModelSEED: Carbamoylphosphate + Ansamitocinoside P-3 = Phosphate + 4''-O-Carbamoyl ansamitocinoside P-3

Names: carbamoyl-phosphate:ansamitocinoside-P-3 carbamoyltransferase; R09858
EC numbers: 2.1.3.-
Source identifiers: KEGG R09858, ModelSEED rxn16699
MetaNetX MNXR113259
